SBML model, repository biomodels-net/path2models: Regulation of autophagy

Organism: Homo sapiens
Annotated as: KEGG hsa04140, GO:0006914

Model of “Regulation of autophagy” in “Homo sapiens (human)”
Original Entry
KGML comment: “Creation date: May 11, 2009 16:08:26 +0900 (JST)”
KGML version was: 0.71

Compartments: Regulation of autophagy (size 1)

Species
- ATG7: symbol qual_ATG7; KEGG hsa:10533; GeneID 10533; OMIM:608760; Ensembl ENSG00000197548; UniProt O95352 ATG7; UniProt B4E170 ATG7; UniProt E9PB95 ATG7; hgnc HGNC:16935. Original Kegg Entry Description for “ATG7, APG7-LIKE, APG7L, DKFZp434N0735, GSA7”: ATG7 autophagy related 7 homolog (S. cerevisiae)
- Cephalin: symbol qual_Cephalin; KEGG C00350; CHEBI:16038. Original Kegg Entry L-1-Phosphatidylethanolamine All given names: Phosphatidylethanolamine (3-Phosphatidyl)ethanolamine (3-Phosphatidyl)-ethanolamine Cephalin O-(1-beta-Acyl-2-acyl-sn-glycero-3-phospho)ethanolamine 1-Acyl-2-acyl-sn-glycero-3-phosphoethanolamine L-1-Phosphatidylethanolamine Formula: C7H12NO8PR2
- 1-Phosphatidyl-1D-myo-inositol 3-phosphate: symbol qual_SId_Phosphatidyl1Dmyoinositol_3phosphate; KEGG C04549; CHEBI:17283. Original Kegg Entry 1,2-Diacyl-sn-glycero-3-phospho-(1'-myo-inositol-3'-phosphate) All given names: 1-Phosphatidyl-1D-myo-inositol 3-phosphate 1,2-Diacyl-sn-glycero-3-phospho-(1'-myo-inositol-3'-phosphate) Formula: C11H18O16P2R2
- Phosphatidylinositol: symbol qual_Phosphatidylinositol; KEGG C01194; CHEBI:16749. Original Kegg Entry Phosphatidylinositol All given names: 1-Phosphatidyl-D-myo-inositol 1-Phosphatidyl-1D-myo-inositol 1-Phosphatidyl-myo-inositol Phosphatidyl-1D-myo-inositol (3-Phosphatidyl)-1-D-inositol 1,2-Diacyl-sn-glycero-3-phosphoinositol Phosphatidylinositol Formula: C11H17O13PR2
- ATG3: symbol qual_ATG3; KEGG hsa:64422; GeneID 64422; OMIM:609606; Ensembl ENSG00000144848; UniProt Q9NT62 ATG3; hgnc HGNC:20962. Original Kegg Entry Description for “ATG3, APG3, APG3-LIKE, APG3L, DKFZp564M1178, FLJ22125, MGC15201, PC3-96”: ATG3 autophagy related 3 homolog (S. cerevisiae)
- ATG4: symbol qual_ATG4; KEGG hsa:115201; KEGG hsa:23192; KEGG hsa:84938; KEGG hsa:84971; GeneID 115201; GeneID 23192; GeneID 84938; GeneID 84971. Original Kegg Entry Description for “ATG4A, APG4A, AUTL2”: ATG4 autophagy related 4 homolog A (S. cerevisiae) Description for “ATG4B, APG4B, AUTL1, MGC1353”: ATG4 autophagy related 4 homolog B (S. cerevisiae) Description for “ATG4C, APG4-C, APG4C, AUTL1, AUTL3, FLJ14867”: ATG4 autophagy related 4 homolog C (S. cerevisiae) Description for “ATG4D, APG4-D, APG4D, AUTL4”: ATG4 autophagy related 4 homolog D (S. cerevisiae)
- GABARAP: symbol qual_GABARAP; KEGG hsa:11337; KEGG hsa:11345; KEGG hsa:23710; GeneID 11337; GeneID 11345; GeneID 23710; OMIM:605125; OMIM:607452. Original Kegg Entry Description for “GABARAP, ATG8A, FLJ25768, MGC120154, MGC120155, MM46”: GABA(A) receptor-associated protein Description for “GABARAPL2, ATG8, ATG8C, GATE-16, GATE16, GEF2”: GABA(A) receptor-associated protein-like 2 Description for “GABARAPL1, APG8-LIKE, APG8L, ATG8, ATG8B, ATG8L, GEC1”: GABA(A) receptor-associated protein like 1
- ATG5: symbol qual_ATG5; KEGG hsa:9474; GeneID 9474; OMIM:604261; Ensembl ENSG00000057663; UniProt Q9H1Y0 ATG5; UniProt A9UGY9; hgnc HGNC:589. Original Kegg Entry Description for “ATG5, APG5, APG5-LIKE, APG5L, ASP, hAPG5”: ATG5 autophagy related 5 homolog (S. cerevisiae)
- ATG12: symbol qual_ATG12; KEGG hsa:9140; GeneID 9140; OMIM:609608; Ensembl ENSG00000145782; UniProt O94817 ATG12; hgnc HGNC:588. Original Kegg Entry Description for “ATG12, APG12, APG12L, FBR93, HAPG12”: ATG12 autophagy related 12 homolog (S. cerevisiae)
- PIK3R4: symbol qual_PIK3R4; KEGG hsa:30849; GeneID 30849; OMIM:602610; Ensembl ENSG00000196455; UniProt Q99570 PIK3R4; hgnc HGNC:8982; EC 2.7.11.1. Original Kegg Entry Description for “PIK3R4, MGC102700, VPS15, p150”: phosphoinositide-3-kinase, regulatory subunit 4 (EC:2.7.11.1)
- ULK: symbol qual_ULK; KEGG hsa:25989; KEGG hsa:8408; KEGG hsa:9706; GeneID 25989; GeneID 8408; GeneID 9706; OMIM:613472; OMIM:603168. Original Kegg Entry Description for “ULK3, DKFZp434C131, FLJ90566”: unc-51-like kinase 3 (C. elegans) (EC:2.7.11.1) Description for “ULK1, ATG1, ATG1A, FLJ38455, FLJ46475, UNC51, Unc51.1, hATG1”: unc-51-like kinase 1 (C. elegans) Description for “ULK2, ATG1B, KIAA0623, Unc51.2”: unc-51-like kinase 2 (C. elegans) (EC:2.7.11.1)
- SNARE interactions in vesicular transport: symbol qual_SNARE_interactions_in_vesicular_transport; KEGG hsa04130. Original Kegg Entry SNARE interactions in vesicular transport - Homo sapiens (human)
- 3-Methyladenine: symbol qual_SId_Methyladenine; KEGG C00913; CHEBI:38635. Original Kegg Entry 3-Methyladenine Formula: C6H7N5
- Wortmannin: symbol qual_Wortmannin; KEGG C15181; CHEBI:52289. Original Kegg Entry Wortmannin Formula: C23H24O8
- IFNG: symbol qual_IFNG; KEGG hsa:3458; GeneID 3458; OMIM:147570; Ensembl ENSG00000111537; UniProt P01579 IFNG; hgnc HGNC:5438. Original Kegg Entry Description for “IFNG, IFG, IFI”: interferon, gamma
- IFNA: symbol qual_IFNA; KEGG hsa:3439; KEGG hsa:3440; KEGG hsa:3441; KEGG hsa:3442; KEGG hsa:3443; KEGG hsa:3444; KEGG hsa:3445; KEGG hsa:3446. Original Kegg Entry Description for “IFNA1, IFL, IFN, IFN-ALPHA, IFN-alphaD, IFNA13, IFNA@, MGC138207, MGC138505, MGC138507”: interferon, alpha 1 Description for “IFNA2, IFN-alphaA, IFNA, INFA2, MGC125764, MGC125765”: interferon, alpha 2 Description for “IFNA4, IFN-alpha4a, INFA4, MGC142200”: interferon, alpha 4 Description for “IFNA5, IFN-alphaG, INFA5”: interferon, alpha 5 Description for “IFNA6, IFN-alphaK”: interferon, alpha 6 Description for “IFNA7, IFN-alphaJ, IFNA-J”: interferon, alpha 7 Description for “IFNA8, IFN-alphaB”: interferon, alpha 8 Description for “IFNA10, IFN-alphaC, MGC119
- BECN1: symbol qual_BECN1; KEGG hsa:8678; GeneID 8678; OMIM:604378; Ensembl ENSG00000126581; UniProt Q14457 BECN1; hgnc HGNC:1034. Original Kegg Entry Description for “BECN1, ATG6, VPS30, beclin1”: beclin 1, autophagy related
- PIK3C3: symbol qual_PIK3C3; KEGG hsa:5289; GeneID 5289; OMIM:602609; Ensembl ENSG00000078142; UniProt Q8NEB9 PIK3C3; hgnc HGNC:8974; EC 2.7.1.137. Original Kegg Entry Description for “PIK3C3, MGC61518, VPS34, hVps34”: phosphoinositide-3-kinase, class 3 (EC:2.7.1.137)
- INS: symbol qual_INS; KEGG hsa:3630; GeneID 3630; OMIM:176730; Ensembl ENSG00000254647; UniProt P01308 INS; hgnc HGNC:6081. Original Kegg Entry Description for “INS, IDDM2, ILPR, IRDN, MODY10”: insulin
- PRKAA: symbol qual_PRKAA; KEGG hsa:5562; KEGG hsa:5563; GeneID 5562; GeneID 5563; OMIM:602739; OMIM:600497; Ensembl ENSG00000132356; Ensembl ENSG00000162409. Original Kegg Entry Description for “PRKAA1, AMPK, AMPKa1, MGC33776, MGC57364”: protein kinase, AMP-activated, alpha 1 catalytic subunit Description for “PRKAA2, AMPK, AMPK2, AMPKa2, PRKAA”: protein kinase, AMP-activated, alpha 2 catalytic subunit (EC:2.7.11.1)
- Apoptosis: symbol qual_Apoptosis; KEGG hsa04210; GO:0006915. Original Kegg Entry Apoptosis - Homo sapiens (human)
- Antigen processing and presentation: symbol qual_Antigen_processing_and_presentation; KEGG hsa04612; GO:0019885; GO:0019886; GO:0042591. Original Kegg Entry Antigen processing and presentation - Homo sapiens (human)
- MAPK signaling pathway: symbol qual_MAPK_signaling_pathway; KEGG hsa04010. Original Kegg Entry MAPK signaling pathway - Homo sapiens (human)
- mTOR signaling pathway: symbol qual_mTOR_signaling_pathway; KEGG hsa04150. Original Kegg Entry mTOR signaling pathway - Homo sapiens (human)
- Insulin signaling pathway: symbol qual_Insulin_signaling_pathway; KEGG hsa04910. Original Kegg Entry Insulin signaling pathway - Homo sapiens (human)

Logical rules
- PIK3C3: 
   inputs: PIK3R4 (regulates)
- Phosphatidylinositol: 
   inputs: PIK3C3 (regulates)
- PIK3C3: 
   inputs: Wortmannin (inhibits)
- PIK3C3: 
   inputs: 3-Methyladenine (inhibits)
- ATG7: 
   inputs: ATG12 (activates)
- ATG7: 
   inputs: GABARAP (activates)
- ATG7: 
   inputs: ATG7 (activates)
- ATG3: 
   inputs: ATG7 (activates)
- Cephalin: 
   inputs: ATG3 (activates)